Reaction: 1-methyl-7H-xanthine (MNXM1106901) = 1-methyluric acid (MNXM1372253)
Not balanced or not checked.
Compounds:
- 1-methyl-7H-xanthine (MNXM1106901; chebi:68444), C6H6N4O2, charge 0, SMILES CN1C(=O)NC2=C(NC=N2)C1=O
- 1-methyluric acid (MNXM1372253; chebi:68441), C6H6N4O3, charge 0, SMILES CN1C(=O)NC2=C(NC(=O)N2)C1=O

The same reaction in each source database:
- MetaCyc: 1-methylxanthine => 1-methylurate

Names: 1-methylurate synthase

Source identifiers: MetaCyc RXN-13115
MetaNetX MNXR196711
